# ripA regulon

Organism: Corynebacterium glutamicum ATCC 13032
Source: Abasy Atlas

Repressed targets (19):
- arnR (cg1340), hypothetical protein: weak evidence
- leuD (cg1488), isopropylmalate isomerase small subunit: strong evidence
- cg0310, catalase: strong evidence
- cg1345, nitrate/nitrite transporter: strong evidence
- cg0447, succinate dehydrogenase/fumarate reductase iron-sulfur subunit: strong evidence
- gat (cg1739), glutamine amidotransferase: weak evidence
- cg1342, nitrate reductase delta chain: strong evidence
- pta (cg3048), phosphotransacetylase: strong evidence
- acn (cg1737), aconitate hydratase: strong evidence
- cg0448, hypothetical protein: weak evidence
- narI (cg1341), respiratory nitrate reductase 2 gamma chain: strong evidence
- narH (cg1343), respiratory nitrate reductase oxidoreduct: strong evidence
- cg1344, nitrate reductase 2, alpha subunit: strong evidence
- ackA (cg3047), acetate kinase: strong evidence
- sdhC (cg0445), succinate dehydrogenase Cd: strong evidence
- catA1 (cg2636), catechol 1,2-dioxygenase: strong evidence
- acnR (cg1738), TETR family transcriptional regulator: weak evidence
- cg0446, succinate dehydrogenase flavoprotein subunit: strong evidence
- leuC (cg1487), isopropylmalate isomerase large subunit: strong evidence

Regulator gene: cg1120
